GDF15 (growth differentiation factor 15)
Signalling relations curated in SPIKE. Organism: Homo sapiens.

- Upstream: SP1 activates (+) GDF15 by transcription regulation [Baek 2002, PMID 11895857]
- Upstream: TP53 activates (+) GDF15 by transcription regulation. 'GDF15, also known as PDF, MIC1, PLAB, MIC-1, NAG-1, and PTGF?, has been reported to be a p53 target gene. Although the GDF15 promoter was activated by all p53 family member proteins, it was most strongly activated by p53.' [Osada 2007, PMID 17276395]